EC 4.2.3.17: taxadiene synthase (BRENDA)
Reaction: geranylgeranyl diphosphate = taxa-4,11-diene + diphosphate
Class: Lyases > Carbon-oxygen lyases > Acting on phosphates
Synonyms: geranylgeranyl pyrophosphate cyclase, taxa-4(5),11(12)-diene synthase, taxadiene synthase, taxadiene synthase 5, TXS
BRENDA pathways: taxol biosynthesis
KEGG pathways: Biosynthesis of secondary metabolites; Diterpenoid biosynthesis
MetaCyc pathways: taxadiene biosynthesis (engineered); taxol biosynthesis

Hezari, M.; Ketchum, R.E.B.; Gibson, D.M.; Croteau, R. Taxol production and taxadiene synthase activity in Taxus canadensis cell suspension cultures (1997), Arch. Biochem. Biophys., 337, 185-190.
Organisms: Taxus brevifolia, Taxus canadensis
Natural substrates and products: geranylgeranyl diphosphate -> taxa-4,11-diene + diphosphate (catalyzes the first step in taxol biosynthesis) [Taxus brevifolia, Taxus canadensis]
Substrates and products: geranylgeranyl diphosphate -> taxa-4(5),11(12)-diene + diphosphate [Taxus brevifolia, Taxus canadensis]
Metals and ions: Mg2+ [Taxus canadensis]
KM: 0.0026 mM for geranylgeranyl diphosphate [Taxus canadensis]; 0.025 mM for Mg2+ (cofactor Mg2+) [Taxus canadensis]
Specific activity: 0.0003 µmol/min/mg [Taxus canadensis]
Subunits: 79000, SDS-PAGE [Taxus canadensis]
Molecular weight: 79000 Da (79000, SDS-PAGE) [Taxus canadensis]
pH optimum: 8.5 [Taxus canadensis]
Application: medicine (chemotherapeutic agent against a range of cancers, including ovarian and breast cancer) [Taxus brevifolia]

Wildung, M.R.; Croteau, R. A cDNA clone for taxadiene synthase, the diterpene cyclase that catalyzes the committed step of taxol biosynthesis (1996), J. Biol. Chem., 271, 9201-9204.
Organisms: Taxus brevifolia
Protein: TDC1 (Q41594)
Natural substrates and products: geranylgeranyl diphosphate -> taxa-4,11-diene + diphosphate (catalyzes the first step in taxol biosynthesis)
Substrates and products: geranylgeranyl diphosphate -> taxa-4(5),11(12)-diene + diphosphate
Molecular weight: 98300 Da (calculation from amino acid sequence)
Cloning: expression in Escherichia coli
Application: medicine (chemotherapeutic agent against a range of cancers, including ovarian and breast cancer)

Koepp, A.E.; Hezari, M.; Zajicek, J.; Stofer Vogel, B.; LaFever, R.; Lewis, N.G.; Croteau, R. Cyclization of geranylgeranyl diphosphateto taxa-4(5),-11(12)-diene is the comitted step of taxol biosynthesis in pacific yew (1995), J. Biol. Chem., 270, 8686-8690.
Organisms: Taxus brevifolia
Natural substrates and products: geranylgeranyl diphosphate -> taxa-4,11-diene + diphosphate (catalyzes the first step in taxol biosynthesis)
Substrates and products: geranylgeranyl diphosphate -> taxa-4(5),11(12)-diene + diphosphate
Source tissue: stem
Application: medicine (chemotherapeutic agent against a range of cancers, including ovarian and breast cancer)

Lin, X.; Hezari, M.; Koepp, A.E.; Floss, H.G.; Croteau, R. Mechanism of taxadiene synthase, a diterpene cyclase that catalyzes the first step of taxol biosynthesis in pacific yew (1996), Biochemistry, 35, 2968-2977.
Organisms: Taxus brevifolia
Natural substrates and products: geranylgeranyl diphosphate -> taxa-4,11-diene + diphosphate (catalyzes the first step in taxol biosynthesis)
Substrates and products: geranylgeranyl diphosphate -> taxa-4(5),11(12)-diene + diphosphate
Application: medicine (chemotherapeutic agent against a range of cancers, including ovarian and breast cancer)

Williams, D.C.; Carroll, B.J.; Jin, Q.; Rithner, C.D.; Lenger, S.R.; Floss, H.G.; Coates, R.M.; Williams, R.M.; Croteau, R. Intramolecular proton transfer in the cyclization of geranylgeranyl diphosphate to the taxadiene precursor of taxol catalyzed by recombinant taxadiene synthase (2000), Chem. Biol., 7, 969-977.
Organisms: Taxus brevifolia
Natural substrates and products: geranylgeranyl diphosphate; comment, then products: catalyzes the first step in taxol biosynthesis taxa-4,11-diene + diphosphate
Substrates and products: geranylgeranyl diphosphate -> taxa-4(5),11(12)-diene + diphosphate; geranylgeranyl diphosphate catalyzes the first step in taxol biosynthesis; products: taxa-4,11-diene + diphosphate
Cloning: overexpression in Escherichia coli
Application: medicine chemotherapeutic agent against a range of cancers, including ovarian and breast cancer

Williams, D.C.; Wildung, M.R.; Jin, A.Q.; Dalal, D.; Oliver, J.S.; Coates, R.M.; Croteau, R. Heterologous xpression and characterization of a "Pseudomature" form of taxadiene synthase involved in paclitaxel (taxol) biosynthesis and evaluation of a potential intermediate and inhibitors of the multistep diterpene cyclization reaction (2000), Arch. Biochem. Biophys., 379, 137-146.
Organisms: Taxus brevifolia
Natural substrates and products: geranylgeranyl diphosphate -> taxa-4,11-diene + diphosphate (catalyzes the first step in taxol biosynthesis)
Substrates and products: cyclopropylidene -> ?; geranylgeranyl diphosphate -> taxa-4(5),11(12)-diene + diphosphate; geranylgeranyl diphosphate -> taxa-4(20),11(12)-diene + diphosphate (taxa-4(20),11(12)-diene is formed as a small amount)
KM: 0.003 mM for geranylgeranyl diphosphate (native enzyme); 0.0031 mM for geranylgeranyl diphosphate (thioredoxin fusion); 0.0105 mM for geranylgeranyl diphosphate (M1 preprotein); 0.014 mM for geranylgeranyl diphosphate (M93); 0.0159 mM for geranylgeranyl diphosphate (M79)
kcat: 0.00004 s-1 for geranylgeranyl diphosphate (M1 preprotein); 0.0000417 s-1 for geranylgeranyl diphosphate (thioredoxin fusion); 0.000133 s-1 for geranylgeranyl diphosphate (M93); 0.00017 s-1 for geranylgeranyl diphosphate (M79); 0.000177 s-1 for geranylgeranyl diphosphate (native enzyme)
Cloning: overexpression in Escherichia coli
Application: medicine (chemotherapeutic agent against a range of cancers, including ovarian and breast cancer)

Huang, Q.; Roessner, C.A.; Croteau, R.; Scott, A.I. Engineering Escherichia coli for the synthesis of taxadiene, a key intermediate in the biosynthesis of taxol (2001), Bioorg. Med. Chem., 9, 2237-2242.
Organisms: Taxus brevifolia
Natural substrates and products: geranylgeranyl diphosphate -> taxa-4,11-diene + diphosphate (catalyzes the first step in taxol biosynthesis)
Substrates and products: geranylgeranyl diphosphate -> taxa-4(5),11(12)-diene + diphosphate
Cloning: overexpression in Escherichia coli
Application: medicine (chemotherapeutic agent against a range of cancers, including ovarian and breast cancer)

Huang, Q.; Williams, H.J.; Roessner, C.A.; Scott, A.I. Sesquiterpenes produced by truncated taxadiene synthase (2000), Tetrahedron Lett., 41, 9701-9704.
Organisms: Taxus brevifolia
Natural substrates and products: geranylgeranyl diphosphate -> taxa-4,11-diene + diphosphate
Substrates and products: geranylgeranyl diphosphate -> taxa-4(5),11(12)-diene + diphosphate
Variants: H579R (accepts farnesyl diphosphate as substrate)

Jin, Y.; Williams, D.C.; Croteau, R.; Coates, R.M. Taxadiene synthase-catalyzed cyclization of 6-fluorogeranylgeranyl diphosphate to 7-fluoroverticillenes (2005), J. Am. Chem. Soc., 127, 7834-7842.
Organisms: Taxus brevifolia
Substrates and products: 7-fluorogeranylgeranyl diphosphate -> (1R,3E,7Z,11R)-7-fluoro-4,8,12,15,15-pentamethyl-bicyclo[9.3.1]pentadeca-3,7,12-triene (product: i.e. endo-7-fluoroverticillene, 25% yield); 7-fluorogeranylgeranyl diphosphate -> 4(20)-methylene-7-fluoroverticillene (product: i.e. 4(20)-methylene-7-fluoroverticillene, 26% yield); 7-fluorogeranylgeranyl diphosphate -> (1S,3E,7Z,11R)-7-fluoro-4,8,15,15-tetramethyl-12-methylene-bicyclo[9.3.1]pentadeca-3,7-diene (verticille-12-yl carbocation intermediate with an 11R stereocenter, the reaction gives three main products and two further isomers; product: i.e. exo-7-fluoroverticillene, 37% yield)

Jin, Q.; Williams, D.C.; Hezari, M.; Croteau, R.; Coates, R.M. Stereochemistry of the macrocyclization and elimination steps in taxadiene biosynthesis through deuterium labeling (2005), J. Org. Chem., 70, 4667-4675.
Organisms: Taxus brevifolia
Protein: recombinant
Natural substrates and products: (E,E,E)-geranylgeranyl diphosphate -> taxa-4(5),11(12)-diene + diphosphate (first committed step of taxol biosynthesis)
Substrates and products: (E,E,E)-geranylgeranyl diphosphate -> taxa-4,11-diene + diphosphate (mechanism of cyclization. Incubation of (R)-[4-2H1]geranylgeranyl diphosphate gives a 10:10:80 mixture of [5beta-2H1]taxa-3(4),11(12)-diens, [5beta-2H1]taxa-4(20),11(12)-diene and unlabeled taxa-4(5),11(12)-diene)

Chow, S.Y.; Williams, H.J.; Huang, Q.; Nanda, S.; Scott, A.I. Studies on taxadiene synthase: interception of the cyclization cascade at the isocembrene stage with GGPP analogues (2005), J. Org. Chem., 70, 9997-10003.
Organisms: Taxus brevifolia
Substrates and products: (10,11R)-dihydrogeranylgeranyl diphosphate -> (1S,12R)-11,12-dihydroisocembrene + diphosphate; (10,11S)-dihydrogeranylgeranyl diphosphate -> (1S,12S)-11,12-dihydroisocembrene + diphosphate; (2E,6E,10Z)-geranylgeranyl diphosphate -> (1S,11,12Z)-isocembrene + diphosphate; 11-desmethylgeranylgeranyl diphosphate -> (1S)-12-desmethylisocembrene + diphosphate; geranylgeranyl diphosphate -> taxa-4,11-diene + diphosphate (isocembrenyl cation is possibly an intermediate in the cyclization of geranylgeranyl diphosphate to taxadiene)

Zhou, X.; Wang, Z.; Jiang, K.; Wei, Y.; Lin, J.; Sun, X.; Tang, K. Screening of taxol-producing endophytic fungi from Taxus chinensis var. mairei (2007), Appl. Biochem. Microbiol., 43, 439-443.
Organisms: Alternaria sp., Mucor sp., Ozonium
Natural substrates and products: geranylgeranyl diphosphate -> taxa-4,11-diene + diphosphate [Alternaria sp., Mucor sp., Ozonium]
Names used: taxadiene synthase [Alternaria sp., Mucor sp., Ozonium]

Hu, F.; Huang, J.; Xu, Y.; Qian, X.; Zhong, J.J. Responses of defense signals, biosynthetic gene transcription and taxoid biosynthesis to elicitation by a novel synthetic jasmonate in cell cultures of Taxus chinensis (2006), Biotechnol. Bioeng., 94, 1064-1071.
Organisms: Taxus chinensis
Protein: TDC1 (Q9FT37)
Natural substrates and products: geranylgeranyl diphosphate -> taxa-4,11-diene + diphosphate
Activators (+): 2-hydroxyethyl jasmonate (the transcription level of the TS gene is up-regulated in response to exogenous 2-hydroxyethyl jasmonate, HEJ); methyl jasmonate (the transcription level of the TS gene is up-regulated in response to exogenous methyl jasmonate, MJ)
Names used: taxa-4(5),11(12)-diene synthase; taxadiene synthase

Chow, S.Y.; Williams, H.J.; Pennington, J.D.; Nanda, S.; Reibenspies, J.H.; Scott, A.I. Studies on taxadiene synthase: interception of the cyclization cascade at the verticillene stage and rearrangement to phomactatriene (2007), Tetrahedron, 63, 6204-6209.
Organisms: Phoma sp.
Natural substrates and products: geranylgeranyl diphosphate -> taxa-4,11-diene + diphosphate
Substrates and products: 7-desmethylgeranylgeranyl diphosphate -> (6E,10E)-11,15-dimethyl-3-methylidenehexadeca-1,6,10,14-tetraene + diphosphate (product may be an artefact, but non is formed when enzyme is not present); 7-desmethylgeranylgeranyl diphosphate -> (3E,7E,11S,12R)-4,11,12,15-tetramethylbicyclo[9.3.1]pentadeca-1(15),3,7-triene + diphosphate; 7-desmethylgeranylgeranyl diphosphate -> (1S,4E,8E,14R,15S)-1,8,14,15-tetramethylbicyclo[9.3.1]pentadeca-4,8,11-triene + diphosphate
Cloning: for expression in Escherichia coli BL21DE3 cells
Names used: taxadiene synthase

Kovacs, K.; Zhang, L.; Linforth, R.S.; Whittaker, B.; Hayes, C.J.; Fray, R.G. Redirection of carotenoid metabolism for the efficient production of taxadiene [taxa-4(5),11(12)-diene] in transgenic tomato fruit (2007), Transgenic Res., 16, 121-126.
Organisms: Taxus baccata
Protein: TDC1 (Q93YA3)
Natural substrates and products: geranylgeranyl diphosphate -> taxa-4,11-diene + diphosphate
Cloning: cDNA is directly cloned into the pGemT-Easy vector, sequenced and cloned into the plant binary transformation vector pBC35. Furthermore it is subcloned into pBluescript, released and ligated into pRD12. The pBC35 and pRD12 constructs are transferred to Agrobacterium tumefaciens and used to transform tomato cotyledons
Application: medicine (taxanes can be used in cancer treatment)
Names used: taxadiene synthase

Rontein, D.; Onillon, S.; Herbette, G.; Lesot, A.; Werck-Reichhart, D.; Sallaud, C.; Tissier, A. CYP725A4 from yew catalyzes complex structural rearrangement of taxa-4(5),11(12)-diene into the yclic ether 5(12)-oxa-3(11)-cyclotaxane (2008), J. Biol. Chem., 283, 6067-6075.
Organisms: Taxus cuspidata
Natural substrates and products: geranylgeranyl diphosphate -> taxa-4,11-diene + diphosphate
Substrates and products: geranylgeranyl diphosphate -> taxa-4(5),11(12)-diene + diphosphate (product: product is biochemically synthesized using truncated TS recombinant protein from Escherichia coli, labeling reveals that 10% substrate is converted to the product)
Cloning: cDNA encoding taxa-4(5),11(12)-diene synthase is introduced in Nicotiana sylvestris for specific expression in trichome cells.
Purification: Purification of the recombinant truncated TS protein as histag is performed using nickel-nitrilotriacetic acid affinity chromatography
Application: drug development (paclitaxel is a successful anticancer drug)
Names used: taxa-4(5),11(12)-diene synthase

Engels, B.; Dahm, P.; Jennewein, S. Metabolic engineering of taxadiene biosynthesis in yeast as a first step towards Taxol (Paclitaxel) production (2008), Metab. Eng., 10, 201-206.
Organisms: Taxus chinensis
Protein: production of enzyme in Saccharomyces cerevisiae
Natural substrates and products: geranylgeranyl diphosphate => taxa-4(5),11(12)-diene + diphosphate (taxadiene biosynthetic pathway; product: precursor of the chemotherapeutic agent taxol)
Activators (+): coexpression of geranylgeranyl diphosphate synthase gene from Sulfolobus acidocaldarius and codon optimzing of the Taxus chinensis taxadiene synthase gene increases the production of taxadiene in Saccharomyces cerevisiae
Specific activity: Replacement of the geranylgeranyl diphosphate synthase with the enzyme from Sulfolobus acidocaldarius and codon optimizing of the Taxus chinensis taxadiene synthase gene to ensure high-level expression, resulting in a 40fold increase in taxadiene to 8.770.85 mg/l as well as significant amounts of geranylgeraniol (33.1 mg/l)
Source tissue: cell culture
Cloning: Expression of Taxus chinensis taxadiene synthase (expression of a transgene encoding the pseudomature form which lacks the N-terminal 74-amino acid residue plastid-targeting sequence) in Saccharomyces cerevisiae alone does not increase taxadiene levels because of insufficient levels of the universal diterpenoid precursor geranylgeranyl diphosphate. Coexpression of Taxus chinensis taxadiene synthase and geranylgeranyl diphosphate synthase fails to increase levels. Replacement the Taxus chinensis geranylgeranyl diphosphate synthase with its counterpart from Sulfolobus acidocaldarius, which does not compete with steroid synthesis, and codon optimized the Taxus chinensis taxadiene synthase gene to ensure high-level expression, resulting in a increase in taxadiene as well as significant amounts of geranylgeraniol, suggesting taxadiene levels can be increased even further.
Application: drug development (cancer therapy, taxadiene is the precursor of paclitaxel, a chemotherapeutic agents)
Names used: taxadiene synthase

Exposito, O.; Bonfill, M.; Onrubia, M.; Jane, A.; Moyano, E.; Cusido, R.M.; Palazon, J.; Pinol, M.T. Effect of taxol feeding on taxol and related taxane production in Taxus baccata suspension cultures (2008), N. Biotechnol., 25, 252-259.
Organisms: Taxus baccata
Natural substrates and products: geranylgeranyl diphosphate -> taxa-4,11-diene + diphosphate (the first committed step toward taxanes and taxol biosynthesis involves taxadiene synthase which promotes the cyclization of geranylgeranyl diphosphate leading to the taxane skeleton; product: the product of the biosynthetic step is not a limiting substrate in taxol formation)
Metals and ions: Mg2+ (1 mM is included in assay medium)
Activators (+): taxol (exogenous Taxol (paclitaxel) causes an considerable increase in taxadiene synthase activity, the expression level peaks at day 4 with a rapid decrease at day 8, reaching a second, lower, peak at day 12. By day 16, ts mRNA is only detectable in the untreated control at a very low level. The concentration of taxol that most effectively induces ts mRNA expression is 50 mg/l compared to the control, the transcript levels are 2.5-, 3.1- and 3.3fold higher at 4, 8 and 12 days of culture.)
Specific activity: a relatively high level of activity is observed at day 4, when it is 2.8-, 6.8-, 3.2- and 1.7fold higher, respectively, in the cultures treated with 25, 50, 100 and 200 mg/l taxol than in the untreated control (6.64 pkat/mg of protein). Enzyme activity then decreases markedly from days 4 to 12 and thereafter is measurable only at a very low level until day 20.
Source tissue: cell culture
pH optimum: 8.5 (assay at)
Temperature optimum: 32 °C (assay at)
Names used: taxadiene synthase; TXS

Staniek, A.; Woerdenbag, H.J.; Kayser, O. Taxomyces andreanae: a presumed paclitaxel producer demystified? (2009), Planta Med., 75, 1561-1566.
Organisms: Taxomyces andreanae
Names used: taxadiene synthase
Organism: Taxomyces andreanae; CBS 27992; Taxomyces andreanae CBS 27992

Anterola, A.; Shanle, E.; Perroud, P.F.; Quatrano, R. Production of taxa-4(5),11(12)-diene by transgenic Physcomitrella patens (2009), Transgenic Res., 18, 655-660.
Organisms: Taxus brevifolia
Cloning: expressed in Physcomitrella patens
Names used: taxadiene synthase

Koeksal, M.; Jin, Y.; Coates, R.M.; Croteau, R.; Christianson, D.W. Taxadiene synthase structure and evolution of modular architecture in terpene biosynthesis (2011), Nature, 469, 116-120.
Organisms: Taxus brevifolia
Protein: TDC1 (Q41594)
Variants: construction of truncation variant lacking the transit sequence and an additional 27 residues at the N-terminus, crystallization data
Crystal structure: X-ray crystal structure of a truncation variant lacking the transit sequence and an additional 27 residues at the N-terminus, complexed with 13-aza-13,14-dihydrocopalyl diphosphate, at 1.82 A resolution, and 2-fluorogeranylgeranyl diphosphate, at 2.25 A resolution. The structure reveals a modular assembly of three alpha-helical domains. The C-terminal catalytic domain is a class I terpenoid cyclase, which binds and activates substrate GGPP with a three-metal ion cluster. The N-terminal domain and a third insertion domain together adopt the fold of a vestigial class II terpenoid cyclase
Names used: taxadiene synthase 5

Cha, M.; Shim, S.H.; Kim, S.H.; Kim, O.T.; Lee, S.W.; Kwon, S.Y.; Baek, K.H. Production of taxadiene from cultured ginseng roots transformed with taxadiene synthase gene (2012), BMB Rep., 45, 589-594.
Organisms: Taxus brevifolia
Protein: TDC1 (Q41594)
Application: synthesis (transformation of the roots of cultured Panax ginseng C.A. Meyer to produce taxadiene. Without any change in phenotypes or growth difference, a taxadiene synthase-transgenic ginseng line accumulates 9.1 microg taxadiene per gram of dry weight. In response to the treatment of methyl jasmonate for 3 or 6 days, the accumulation is 14.6 and 15.9 microg per g of dry weight, respectively)

Hasan, M.M.; Kim, H.S.; Jeon, J.H.; Kim, S.H.; Moon, B.; Song, J.Y.; Shim, S.H.; Baek, K.H. Metabolic engineering of Nicotiana benthamiana for the increased production of taxadiene (2014), Plant Cell Rep., 33, 895-904.
Organisms: Taxus brevifolia
Protein: TDC1 (Q41594)
Application: synthesis (constitutive expression in Nicotiana benthamiana leads to de novo production of taxadiene. Transformed homozygous lines produce 11-27 microg taxadiene/g of dry weight. Treatment with an elicitor, methyl jasmonate, and metabolic pathway shunting by suppression of the phytoene synthase gene expression results in increased taxadiene accumulation by 1.4- or 1.9fold, respectively)

Edgar, S.; Li, F.S.; Qiao, K.; Weng, J.K.; Stephanopoulos, G. Engineering of taxadiene synthase for improved selectivity and yield of a key taxol biosynthetic intermediate (2017), ACS Synth. Biol., 6, 201-205 .
Organisms: Taxus brevifolia
Protein: TDC1 (Q41594)
Natural substrates and products: geranylgeranyl diphosphate -> taxa-4,11-diene + diphosphate
Function: metabolism (key enzyme in directing pathway flux toward taxol precursors, such as taxadien-5alpha-ol)
Names used: TXS

Freud, Y.; Ansbacher, T.; Major, D. Catalytic control in the facile proton transfer in taxadiene synthase (2017), ACS Catal., 7, 7653-7657 .
Organisms: Taxus brevifolia
Protein: TDC1 (Q41594)
Natural substrates and products: geranylgeranyl diphosphate -> taxa-4,11-diene + diphosphate
Names used: TXS

Pemberton, T.A.; Chen, M.; Harris, G.G.; Chou, W.K.; Duan, L.; Koeksal, M.; Genshaft, A.S.; Cane, D.E.; Christianson, D.W. Exploring the influence of domain architecture on the catalytic function of diterpene synthases (2017), Biochemistry, 56, 2010-2023 .
Organisms: Taxus brevifolia
Natural substrates and products: geranylgeranyl diphosphate -> taxa-4,11-diene + diphosphate
KM: 0.0029 mM for geranylgeranyl diphosphate (full-length enzyme, at pH 8.0 and 30°C)
kcat: 0.16 s-1 for geranylgeranyl diphosphate (full-length enzyme, at pH 8.0 and 30°C)
kcat/KM: 55 mM-1 s-1 for geranylgeranyl diphosphate (full-length enzyme, at pH 8.0 and 30°C)
Cloning: expressed in Escherichia coli BL21(DE3)RIL CodonPlus cells
Purification: Ni-NTA column chromatography

Ansbacher, T.; Freud, Y.; Major, D. Slow-starter enzymes role of active-site architecture in the catalytic control of the biosynthesis of taxadiene by taxadiene synthase (2018), Biochemistry, 57, 3773-3779 .
Organisms: Taxus brevifolia
Protein: TDC1 (Q41594)
Natural substrates and products: geranylgeranyl diphosphate -> taxa-4,11-diene + diphosphate
Substrates and products: the wild-type enzyme forms cembrene A as a side product, while enzyme mutant W753H produces cembrene A as main product
Function: detailed mechanistic analysis of the biosynthesis of taxadiene by enzyme TXS using a hybrid quantum mechanics-molecular mechanics potential in conjunction with free energy simulation methods, overview. Generation of a free-energy fingerprint for type I terpene synthases. The active-site Trp residue W753 is a key feature of the TXS active-site architecture and stabilizes intermediate cations via Pi-cation interactions
Variants: a mutation Y841H, analogous to W753H mutation, can possibly lead to formation of verticillane; W753H (the mutation leads to the exclusive formation of side product cembrene A); W753H (the mutation leads to the exclusive formation of side product cembrene A. The simulations of the W753H mutant shows that, in the mutant structure, the His side chain is in the perfect position to deprotonate the cembrenyl cation en route to cembrene formation and that this abortive deprotonation is an energetically facile process)
Names used: TXS

Li, M.; Jiang, F.; Yu, X.; Miao, Z. Engineering isoprenoid biosynthesis in Artemisia annua L. for the production of taxadiene a key intermediate of taxol (2015), BioMed Res. Int., 2015, 504932 .
Organisms: Taxus brevifolia
Protein: TDC1 (Q41594)
Natural substrates and products: geranylgeranyl diphosphate -> taxa-4,11-diene + diphosphate
Cloning: expressed in Artemisia annua
Names used: TXS

Soliman, S.; Tang, Y. Natural and engineered production of taxadiene with taxadiene synthase (2015), Biotechnol. Bioeng., 112, 229-235 .
Organisms: Taxus brevifolia
Natural substrates and products: geranylgeranyl diphosphate -> taxa-4,11-diene + diphosphate
Metals and ions: Mg2+ (dependent on)
KM: 0.003 mM for geranylgeranyl diphosphate (pH and temperature not specified in the publication)
kcat: 0.0106 s-1 for geranylgeranyl diphosphate (pH and temperature not specified in the publication)
kcat/KM: 3.5 mM-1 s-1 for geranylgeranyl diphosphate (pH and temperature not specified in the publication)
Subunits: x * 100000, SDS-PAGE
Cloning: expressed in Escherichia coli
Application: synthesis (taxadiene synthase ist he rate-limiting enzyme in the biosynthesis of the anticancer compound paclitaxel)
Names used: TXS

Escorcia, A.M.; van Rijn, J.P.M.; Cheng, G.J.; Schrepfer, P.; Brueck, T.B.; Thiel, W. Molecular dynamics study of taxadiene synthase catalysis (2018), J. Comput. Chem., 39, 1215-1225 .
Organisms: Taxus brevifolia
Protein: TDC1 (Q41594)
Natural substrates and products: geranylgeranyl diphosphate -> taxa-4,11-diene + diphosphate
Metals and ions: Mg2+ (dependent on)
Names used: TXS

Syklowska-Baranek, K.; Pilarek, M.; Bonfill, M.; Kafel, K.; Pietrosiuk, A. Perfluorodecalin-supported system enhances taxane production in hairy root cultures of Taxus x media var. Hicksii carrying a taxadiene synthase transgene (2015), Plant Cell Tissue Organ Cult., 120, 1051-1059 .
Organisms: Taxus baccata
Protein: TXS (Q6TBY0)
Natural substrates and products: geranylgeranyl diphosphate -> taxa-4,11-diene + diphosphate
Source tissue: hairy root
Cloning: expressed in hairy root cultures of Taxus x media variant Hicksii
Names used: TXS